Pathway: CTP biosynthesis via salvage pathway
Organism: Serratia proteamaculans (strain 568)

Class: Pyrimidine metabolism

Sub-pathway: CTP from cytidine
Step 1 of 3: Uridine kinase, gene udk (Spro_1576), UniProt A8GC40, EC 2.7.1.48
  uridine + ATP = UMP + ADP + H(+) [RHEA:16825]
  cytidine + ATP = CMP + ADP + H(+) [RHEA:24674]
  Location: Cytoplasm
  Evidence for the pathway: by sequence model
